# adhesion G protein-coupled receptor A2
KEGG ortholog K08461
Symbol: ADGRA2, GPR124

## Functional classification
KEGG Orthology (KO) > Brite Hierarchies > Protein families: metabolism > Peptidases and inhibitors
KEGG Orthology (KO) > Brite Hierarchies > Protein families: signaling and cellular processes > G protein-coupled receptors
Peptidases and inhibitors > Mixed peptidases > Family P2
G protein-coupled receptors > Adhesion receptor family > Others

## Genes in model organisms
Homo sapiens (human): ADGRA2
Mus musculus (house mouse): Adgra2
Rattus norvegicus (rat): Adgra2
Danio rerio (zebrafish): adgra2

## References
Carson-Walter EB et al. Cell surface tumor endothelial markers are conserved in mice and humans. Cancer Res 61:6649-55 (2001) PMID:11559528
